SynGO synapse annotation of Rapgef2
GO-CAM causal activity model. Organism: Mus musculus.
Rationale: RapGEF2 (aka; PDZ-GEF1, nRap-GEP, CNrasGEF, RA-GEF) is a neural-specific activator for both mammalian Rap proteins Rap1 and Rap2 (PMID:10608883). Figure 5: reverse IPs showed RapGEF2 interacts with PSD-Zip70 (LZTS1). In cultured neurons, both proteins co-localized at dendritic puncta. PSD-Zip70 also interacted and co-localized with SPAR (SIPA1L1), which is known to be localized to the postsynaptic density (PMID:11502259). Figure 6: PSD-Zip70 modulates Rap2 activity via SPAR and RapGEF2 in cultured neurons. "Thus, the Rap2-specific activation in PSD-Zip70KO neurons may be related to the spatial association of PSD-Zip70 with SPAR and PDZ-GEF1 as a ternary complex close to Rap2 in the postsynapse." Figure 7: "We then investigated the effect of Rap2 activity on the spine morphology in WT and PSD-Zip70KO neurons. The forced expression of PDZ-GEF1 or PDZ-GEF2 reduced the size of the spine head and altered the spine shape from mushroom to thin in WT neurons (Fig. 7a-c).". Experimental description: M&M: "Cultured neurons were prepared from mouse embryonic brain on embryonic day 16.5 (E16.5)" antibody: anti-PDZ-GEF1 (H00009693) from Abnova
Gene products: Rapgef2

Annotated activities:
1. activity of Rapgef2 [cell fractionation, cell-based assay, confocal microscopy, direct assay, immunodetection assay, over expression analysis, qualitative western immunoblotting: PMID 26490870]
   occurs in: postsynapse (part of cerebral cortex) [PMID 26490870]